One subsystem of Recon3D flux-consistent model, a genome-scale metabolic model of Homo sapiens, version 3.01: 6 reactions.

1. R Group Coenzyme A Ligase
   H2O + R Total Coenzyme A -> H+ + CoA + R Total  (cytosol)
   Note: HR fatty acid metabolism - R groups = acyl groups, Rtotal, Rtotal2, Rtotal3 correspond to three possible acyl groups added to glycerol Carbon stoichiometry normalized wrt C16 R1 - C16 groups R2 - essential FA + associated derivatives R3 - non-essential, dietary FA (C18) R4 - monounsaturated FA R5 -other (C26, C24) NJ

2. R Group Coenzyme A Ligase
   H2O + R Total 2 Coenzyme A -> H+ + CoA + R Total 2 Position  (cytosol)
   Note: HR fatty acid metabolism - R groups = acyl groups, Rtotal, Rtotal2, Rtotal3 correspond to three possible acyl groups added to glycerol Carbon stoichiometry normalized wrt C16 R1 - C16 groups R2 - essential FA + associated derivatives R3 - non-essential, dietary FA (C18) R4 - monounsaturated FA R5 -other (C26, C24) NJ

3. R Group Coenzyme A Ligase
   H2O + R Total 3 Coenzyme A -> H+ + CoA + R Total 3 Position  (cytosol)
   Note: HR fatty acid metabolism - R groups = acyl groups, Rtotal, Rtotal2, Rtotal3 correspond to three possible acyl groups added to glycerol Carbon stoichiometry normalized wrt C16 R1 - C16 groups R2 - essential FA + associated derivatives R3 - non-essential, dietary FA (C18) R4 - monounsaturated FA R5 -other (C26, C24) NJ

4. R Group Artificial Flux
   2 H+ [mitochondrion] + 2 NADPH [mitochondrion] + 3 FADH2 [mitochondrion] + Eicosa-5,8,11,14,17-All-Cis-Pentaenoyl Coenzyme A [cytosol] -> 2 NADP+ [mitochondrion] + 3 FAD [mitochondrion] + 1.25 R Group 2 Coenzyme A [cytosol]

5. R Group to Palmitate Conversion
   R Total 3 Coenzyme A -> Palmitoyl Coenzyme A (N-C16:0 Coenzyme A)  (cytosol)
   Note: cytosolic conversion of pooled FA into palmitate (so subsequent transport into mit w/ FA oxidation can occur). Since Carbon stoichiometry normalized wrt C16 ratio between Rgroupcoa and pmtcoa is 1:1 HR fatty acid metabolism - R groups = acyl groups, Rtotal, Rtotal2, Rtotal3 correspond to three possible acyl groups added to glycerol R1 - C16 groups R2 - essential FA + associated derivatives R3 - non-essential, dietary FA (C18) R4 - monounsaturated FA R5 -other (C26, C24) NJ

6. R Group to Palmitate Conversion
   R Total 3 Coenzyme A -> Palmitoyl Coenzyme A (N-C16:0 Coenzyme A)  (mitochondrion)
   Note: cytosolic conversion of pooled FA into palmitate (so subsequent transport into mit w/ FA oxidation can occur). Since Carbon stoichiometry normalized wrt C16 ratio between Rgroupcoa and pmtcoa is 1:1 HR fatty acid metabolism - R groups = acyl groups, Rtotal, Rtotal2, Rtotal3 correspond to three possible acyl groups added to glycerol R1 - C16 groups R2 - essential FA + associated derivatives R3 - non-essential, dietary FA (C18) R4 - monounsaturated FA R5 -other (C26, C24) NJ

Subsystem: R group synthesis